Reaction: NADH (MNXM10) + an oxidized electron-transfer flavoprotein (MNXM53428) = a reduced electron-transfer flavoprotein (MNXM2229) + NAD(+) (MNXM8)
Not balanced or not checked.

The same reaction in each source database:
- MetaCyc: a reduced electron-transfer flavoprotein + NAD+ = an oxidized electron-transfer flavoprotein + NADH + 2 H+
- ModelSEED: NADH + 2 H+ + ETF-Oxidized = NAD + ETF-Reduced

Names: ETFCLOS-RXN.c
EC numbers: 1.5.1.M1
Source identifiers: MetaCyc ETFCLOS-RXN, ModelSEED rxn19680
MetaNetX MNXR115866
